Causal activity model. Organism: Mus musculus.

1. activity of Pgf [mutant phenotype: PMID 30179860]
   is causally upstream of or within glycogen metabolic process [mutant phenotype: PMID 30179860]
2. activity of Pgf [mutant phenotype: PMID 30179860]
   is causally upstream of or within placenta development [mutant phenotype: PMID 30179860]
3. activity of Pgf [mutant phenotype: PMID 30179860]
   is causally upstream of or within gene expression [mutant phenotype: PMID 30179860]
4. activity of Comt [genetic interaction: PMID 30179860]
   is causally upstream of or within glycogen metabolic process [genetic interaction: PMID 30179860]
5. activity of Pgf [mutant phenotype: PMID 30179860]
   is causally upstream of or within regulation of blood pressure [mutant phenotype: PMID 30179860]
6. activity of Comt [genetic interaction: PMID 30179860]
   is causally upstream of or within regulation of blood pressure [genetic interaction: PMID 30179860]
Other statements:
- Pgf
- glycogen metabolic process
- molecular_function
- regulation of blood pressure

Gene products: Comt, Pgf

Model: Pgf, Comt mouse PMID:30179860